F35C11.5, Protein F35C11.5 (Caenorhabditis elegans)

Lipid-related gene in the LIPID MAPS Proteome Database (LMP007951). Gene ID 174325. UniProt Q20022.

Synonyms: CELE_F35C11.5
GO function: phospholipase A2 activity (IEA)
GO process: lipid catabolic process (IEA); phospholipid metabolic process (IEA)
Domains: Phospholipase A2 domain; Phospholipase A2, active site